Kinetic measurements of one enzymatic reaction
Mycobacterium tuberculosis: 4,5:9,10-diseco-3-hydroxy-5,9,17-trioxoandrosta-1(10),2-diene-4-oate hydrolase (EC 3.7.1.17), hsaD (P9WNH5). Source: Characterization of a carbon-carbon hydrolase from Mycobacterium tuberculosis involved in cholesterol metabolism (PMID 19875455).
  - forward direction; rate law Michaelis-Menten; recombinant; 25 °C; kcat/Km(8-(2-Chlorophenyl)-2-hydroxy-5-methyl-6-oxo-2,4-octadienoic acid) 1060 ± 60 M^-1 s^-1, Km(8-(2-Chlorophenyl)-2-hydroxy-5-methyl-6-oxo-2,4-octadienoic acid) 0.00031 ± 7e-05 M, concentration(8-(2-Chlorophenyl)-2-hydroxy-5-methyl-6-oxo-2,4-octadienoic acid) 1e-05 to 0.0003 M, kcat 0.33 ± 0.06 s^-1

Reaction: H2O + 8-(2-Chlorophenyl)-2-hydroxy-5-methyl-6-oxo-2,4-octadienoic acid <-> 2-Hydroxyhexa-2,4-dienoate + 3-(2-Chlorophenyl)propionic acid (SABIO-RK)